CDH2: innate immunity interactions
Curated in InnateDB. Organism: Homo sapiens.

CDH2 physically interacts with CTNND1 (physical interaction). coimmunoprecipitation, epithelial cell, prostate adenocarcinoma cell, PMID 8660921
CDH2 physically interacts with PIP5K1C (physical interaction). coimmunoprecipitation, epithelial cell, umbilical vein endothelial cell line, PMID 17261850
Complex of 4 interactors (physical association). anti bait coimmunoprecipitation, neuroblastoma cell line, PMID 19043453
FOXQ1 interacts with CDH2 (physical association; CDH2 dna). chromatin immunoprecipitation assay, epithelial cell, cervical cancer cell line, PMID 25287361